Organism: Acinetobacter baumannii (strain ATCC 17978 / DSM 105126 / CIP 53.77 / LMG 1025 / NCDC KC755 / 5377)

Member: Elongation factor P, gene efp (A1S_2419), UniProt A3M7E3
  Location: Cytoplasm
  Function: Involved in peptide bond synthesis. Alleviates ribosome stalling that occurs when 3 or more consecutive Pro residues or the sequence PPG is present in a protein, possibly by augmenting the peptidyl transferase activity of the ribosome. Modification of Lys-34 is required for alleviation.
  Evidence for the pathway: by sequence model

Pathway: polypeptide chain elongation (protein biosynthesis) in Acinetobacter baumannii (strain ATCC 17978 / DSM 105126 / CIP 53.77 / LMG 1025 / NCDC KC755 / 5377).
